# Sodium/bile acid cotransporter (gene SLC10A1, UniProt Q14973, HMDBP02550, locus 14q24.1); also called Cell growth-inhibiting gene 29 protein, Na(+)/bile acid cotransporter, Na(+)/taurocholate transport protein, Sodium/taurocholate cotransporting polypeptide, Solute carrier family 10 member 1

Organism: Homo sapiens
Type: transporter
Location: Membrane; Multi-pass membrane protein
General function: Involved in bile acid:sodium symporter activity
Specific function: The hepatic sodium/bile acid uptake system exhibits broad substrate specificity and transports various non-bile acid organic compounds as well. It is strictly dependent on the extracellular presence of sodium.
Domains: SBF (PF01758)

## Pathways
Bile secretion (map04976)

## Associated metabolites
Sodium; Taurocholic acid (PMID 12518026, 12842829, 15297262, 8166278); 1beta-Hydroxycholic acid; 3b-Hydroxy-5-cholenoic acid; 3b,4b,7a,12a-Tetrahydroxy-5b-cholanoic acid; 3alpha,7alpha,12beta-Trihydroxy-5beta-cholanoic acid; 2b,3a,7a,12a-Tetrahydroxy-5b-cholanoic acid; 3a,4b,7a-Trihydroxy-5b-cholanoic acid; 1b,3a,12a-Trihydroxy-5b-cholanoic acid; 12-Ketodeoxycholic acid; 3a,4b,12a-Trihydroxy-5b-cholanoic acid; 3a,7a,12a,19-Tetrahydroxy-5b-cholanoic acid; 3b,12a-Dihydroxy-5a-cholanoic acid; 3alpha,7alpha-Dihydroxycoprostanic acid; 3b,7a-Dihydroxy-5b-cholanoic acid; 3a,6a,7b-Trihydroxy-5b-cholanoic acid; 3a,6b,7b,12a-Tetrahydroxy-5b-cholanoic acid; 1,3,12-Trihydroxycholan-24-oic acid; 3b,7a,12a-Trihydroxy-5a-Cholanoic acid; 3a,6b,7b,12b-Tetrahydroxy-5b-cholanoic acid; Allolithocholic acid; 3a,7a-Dihydroxycholanoic acid; 12a-Hydroxy-3-oxocholadienic acid; 3a,7b,12b-Trihydroxy-5b-cholanoic acid; 7-Ketodeoxycholic acid; 3b,7b,12a-Trihydroxy-5b-cholanoic acid; 3a,6b,7a,12a-Tetrahydroxy-5b-cholanoic acid; 3,7-Dihydroxy-12-oxocholanoic acid; 2b,3a,7a-Trihydroxy-5b-cholanoic acid; 3a,12b-Dihydroxy-5b-cholanoic acid; 1b,3a,7a-Trihydroxy-5b-cholanoic acid; 3a,6b,7b-Trihydroxy-5b-cholanoic acid; 3b,7a,12a-Trihydroxy-5b-cholanoic acid; 3b,7b,12a-Trihydroxy-5a-Cholanoic acid; 3a,7b,12a-Trihydroxy-5a-Cholanoic acid; 1,3,7,12-Tetrahydroxycholan-24-oic acid; 3a,4b,7a,12a-Tetrahydroxy-5b-cholanoic acid; 3b,12a-Dihydroxy-5b-cholanoic acid; 7a,12a-Dihydroxy-3-oxo-4-cholenoic acid; 7-Hydroxy-3-oxocholanoic acid; Nutriacholic acid; 3-Oxo-4,6-choladienoic acid; Allodeoxycholic acid; 3-Oxocholic acid; 7alpha-Hydroxy-3-oxo-5beta-cholan-24-oic acid; Allocholic acid; alpha-Muricholic acid; Allochenodeoxycholic acid; Chenodeoxycholic acid; 6a,12a-Dihydroxylithocholic acid; Chenodeoxycholic acid disulfate; Coprocholic acid; Cholic acid (PMID 1961729, 9486191, 12842829, 15297262, 8738419); Deoxycholic acid (PMID 12842829); Deoxycholic acid disulfate; Isohyodeoxycholic acid; Isoursodeoxycholic acid; Isoallolithocholic acid; Isolithocholic acid; Hyodeoxycholic acid; Hyocholic acid; Lithocholic acid; Murocholic acid; Muricholic acid; Sulfolithocholic acid; Ursocholic acid; Ursodeoxycholic acid; 4a-Carboxy-4b-methyl-5a-cholesta-8,24-dien-3b-ol; Bisnorcholic acid; Trihydroxycoprostanoic acid; Varanic acid; 7-Sulfocholic acid; (3a,5b,7a)-23-Carboxy-7-hydroxy-24-norcholan-3-yl-b-D-Glucopyranosiduronic acid; 12b-Hydroxy-5b-cholanoic acid; 7b,12a-Dihydroxycholanoic acid; 7a,12b-dihydroxy-5b-Cholan-24-oic acid; 7a-Hydroxy-5b-cholanic acid; Glycochenodeoxycholate-3-sulfate; 3-Sulfodeoxycholic acid; Chenodeoxycholic acid sulfate; Isodeoxycholic acid; 3beta,12beta-Dihydroxy-5beta-cholanoic acid; Chenodeoxycholic acid 3-sulfate; Ursodeoxycholic acid 3-sulfate; Chenodeoxyglycocholic acid; Progesterone (PMID 9486191); Testosterone (PMID 9486191); Bumetanide (PMID 1961729, 8738419); 17a-Ethynylestradiol (PMID 10611165); Probenecid (PMID 1961729); Bile acid

## Gene Ontology
Biological process: bile acid metabolic process
Cellular component: basolateral plasma membrane; integral to plasma membrane
Component: cell part; integral to membrane; intrinsic to membrane; membrane part; membrane
Function: transporter activity; substrate-specific transmembrane transporter activity; transmembrane transporter activity; organic acid transmembrane transporter activity; organic acid:sodium symporter activity; bile acid:sodium symporter activity
Molecular function: bile acid:sodium symporter activity
Process: organic anion transport; establishment of localization; transport; ion transport; sodium ion transport; cation transport; anion transport; monovalent inorganic cation transport

## References
PMID 15489334, PMID 8132774